BioModels BIOMD0000000091: Proctor2005 - Actions of chaperones and their role in ageing

Organism: cellular organisms
Publication: PMID 15610770
Annotated as: GO:0051085, GO:0007569, GO:0009408, DOID:10652, DOID:14330, DOID:83

Proctor2005 - Actions of chaperones and their role in ageing
This model is described in the article:
Modelling the actions of chaperones and their role in ageing.
Proctor CJ, Soti C, Boys RJ, Gillespie CS, Shanley DP, Wilkinson DJ, Kirkwood TB.
Mech. Ageing Dev. 2005 Jan; 126(1): 119-131
Abstract:
Many molecular chaperones are also known as heat shock proteins because they are synthesised in increased amounts after brief exposure of cells to elevated temperatures. They have many cellular functions and are involved in the folding of nascent proteins, the re-folding of denatured proteins, the prevention of protein aggregation, and assisting the targeting of proteins for degradation by the proteasome and lysosomes. They also have a role in apoptosis and are involved in modulating signals for immune and inflammatory responses. Stress-induced transcription of heat shock proteins requires the activation of heat shock factor (HSF). Under normal conditions, HSF is bound to heat shock proteins resulting in feedback repression. During stress, cellular proteins undergo denaturation and sequester heat shock proteins bound to HSF, which is then able to become transcriptionally active. The induction of heat shock proteins is impaired with age and there is also a decline in chaperone function. Aberrant/damaged proteins accumulate with age and are implicated in several important age-related conditions (e.g. Alzheimer's disease, Parkinson's disease, and cataract). Therefore, the balance between damaged proteins and available free chaperones may be greatly disturbed during ageing. We have developed a mathematical model to describe the heat shock system. The aim of the model is two-fold: to explore the heat shock system and its implications in ageing; and to demonstrate how to build a model of a biological system using our simulation system (biology of ageing e-science integration and simulation (BASIS)).

Compartments: compartment (size 1) GO:0005623

Species
- Hsp90: initial 300000; InterPro IPR001404
- HCom: initial 5900; GO:0043234
- HSF1: initial 100; InterPro IPR000232
- MisP: initial 0
- MCom: initial 0; GO:0043234
- TriH: initial 0; GO:0043234; InterPro IPR000232
- DiH: initial 0; GO:0043234; InterPro IPR000232
- NatP: initial 6e+06
- AggP: initial 0
- HSE: initial 1
- HSETriH: initial 0
- X: initial 0
- ROS: initial 100; CHEBI:26523
- ATP: initial 10000; CHEBI:15422; KEGG C00002
- ADP: initial 1000; CHEBI:16761; KEGG C00008
- source: initial 0; fixed

Reactions
1. proteinSynthesis: 0 source => NatP
   rate = k1
   GO:0009059
2. misfolding: NatP + ROS => MisP + ROS
   rate = k2 * NatP * ROS
   GO:0022417
3. Hsp90MisPBinding: MisP + Hsp90 => MCom
   rate = k3 * MisP * Hsp90
   GO:0051879
4. unsuccessfulRefolding: MCom => MisP + Hsp90
   rate = k4 * MCom
   GO:0043624
5. refolding: MCom + ATP => Hsp90 + NatP + ADP
   rate = k5 * MCom * ATP
   GO:0042026, GO:0016887
6. proteinDegradation: MisP + ATP => ADP
   rate = k6 * MisP * ATP
   GO:0016887
7. proteinAggregation1: 2 MisP => AggP
   rate = (MisP - 1) * k7 * MisP / 2
   GO:0043623
8. proteinAggregation2: MisP + AggP => 2 AggP
   rate = k7 * MisP * AggP
   GO:0043623
9. Hsp90HSF1Binding: Hsp90 + HSF1 => HCom
   rate = k8 * Hsp90 * HSF1
   GO:0051879
10. Hsp90HSF1Release: HCom => Hsp90 + HSF1
   rate = k9 * HCom
   GO:0043624
11. dimerisation: 2 HSF1 => DiH
   rate = (HSF1 - 1) * k10 * HSF1 / 2
   GO:0043623
12. trimerisation: HSF1 + DiH => TriH
   rate = k11 * HSF1 * DiH
   GO:0043623
13. deTrimerisation: TriH => HSF1 + DiH
   rate = k12 * TriH
   GO:0043624
14. deDimerisation: DiH => 2 HSF1
   rate = k13 * DiH
   GO:0043624
15. HSETriHBinding: TriH + HSE => HSETriH
   rate = k14 * HSE * TriH
   GO:0043623
16. HSETriHRelease: HSETriH => HSE + TriH
   rate = k15 * HSETriH
   GO:0043624
17. Hsp90Transcription: HSETriH => HSETriH + Hsp90
   rate = k16 * HSETriH
   GO:0006351
18. Hsp90Degradation: Hsp90 + ATP => ADP
   rate = k17 * Hsp90 * ATP
   GO:0044257, GO:0016887
19. countTime: 0 source => X
   rate = 1
20. ATPformation: ADP => ATP
   rate = k18 * ADP
   GO:0006757
21. ATPconsumption: ATP => ADP
   rate = k19 * ATP
   GO:0016887
22. radicalFormation: 0 source => ROS
   rate = k20
   GO:0006800
23. radicalScavenging: ROS => (nothing)
   rate = k21 * ROS
   GO:0016209

Parameters
k1 = 10; k2 = 2e-05; k3 = 50; k4 = 1e-05; k5 = 4e-06; k6 = 6e-07; k7 = 1e-07; k8 = 500; k9 = 1; k10 = 0.01; k11 = 100; k12 = 0.5
k13 = 0.5; k14 = 0.05; k15 = 0.08; k16 = 1000; k17 = 8.02e-09; k18 = 12; k19 = 0.02; k20 = 0.1; k21 = 0.001